MNXR167439: reaction in the MetaNetX namespace

Reaction: hexadecanyl octadecanoate + CoA = octadecanoyl-CoA + hexadecan-1-ol
Mass and charge balanced.
Compounds:
- hexadecanyl octadecanoate (MNXM107557; chebi:75631), C34H68O2, charge 0, SMILES CCCCCCCCCCCCCCCCCC(=O)OCCCCCCCCCCCCCCCC
- CoA (MNXM727276; chebi:57287), C21H32N7O16P3S, charge -4, SMILES CC(C)(COP(=O)([O-])OP(=O)([O-])OC[C@H]1O[C@@H](N2C=NC3=C2N=CN=C3N)[C@H](O)[C@@H]1OP(=O)([O-])[O-])[C@@H](O)C(=O)NCCC(=O)NCCS
- octadecanoyl-CoA (MNXM1104352; chebi:57394), C39H66N7O17P3S, charge -4, SMILES CCCCCCCCCCCCCCCCCC(=O)SCCNC(=O)CCNC(=O)[C@H](O)C(C)(C)COP(=O)([O-])OP(=O)([O-])OC[C@H]1O[C@@H](N2C=NC3=C2N=CN=C3N)[C@H](O)[C@@H]1OP(=O)([O-])[O-]
- hexadecan-1-ol (MNXM1370881; chebi:16125), C16H34O, charge 0, SMILES CCCCCCCCCCCCCCCCO

The same reaction in each source database:
- Rhea 38251: hexadecan-1-ol + octadecanoyl-CoA = hexadecyl octadecanoate + CoA
